biotinylated linoleoylglycerylphosphatidylcholine
Homo sapiens, Comparative Toxicogenomics Database, MeSH C532858

Biotinylated linoleoylglycerylphosphatidylcholine binds to protein:
- APOA1 (PMID 18778096)
